CSNK2A3: pathway-derived functional interactions
Reactome functional interaction network. Organism: Homo sapiens.

CSNK2A3 inhibits (-) [inhibition] CSNK1A1, CSNK1D, CSNK1E, CSNK1G2, CSNK1G3, GSK3B.
CSNK2A3 is functionally linked, without direction, to [same complex, shared input] ARR3, ARRB1, ARRB2, SAG.